# 23S rRNA (guanosine-2'-O-)-methyltransferase rlmB (rlmB, PA4936); also called 23S rRNA Gm2251 2'-O-methyltransferase

Organism: Pseudomonas aeruginosa PAO1
Location: Cytoplasmic
General function: Translation, ribosomal structure and biogenesis
Specific function: Specifically methylates the ribose of guanosine 2251 in 23S rRNA

## Metabolites
S-Adenosylhomocysteine

## Gene Ontology
Function: binding; catalytic activity; methyltransferase activity; nucleic acid binding; RNA binding; RNA methyltransferase activity; transferase activity; transferase activity, transferring one-carbon groups
Process: cellular macromolecule metabolic process; macromolecule metabolic process; metabolic process; RNA metabolic process; RNA processing